# ATP11A-CDC50A P4-ATPase complex
Type: complex
Organism: Homo sapiens
Identifier: SIGNOR-C680
Members: TMEM30A, ATP11A

Curated causal relations that act on it:
- ATP11A (Phospholipid-transporting ATPase IH) is a component of ATP11A-CDC50A P4-ATPase complex (complex).
  Evidence (PMID 30509129; Homo sapiens): P4-ATPases, a subfamily of the P-type ATPase super-family, are conserved in all eukaryotes (Table 1) (33, 34). P4-ATPases form heteromeric complexes with members of the CDC50 protein family. CDC50 proteins are reminiscent of the β-subunit of oligomeric P2C-ATPases such as Na+/K+ and H+/K+ pumps, another subfamily of the P-type ATPase superfamily (Fig. 1) (18, 35–38). Most human P4-ATPases form heterodimers with CDC50 proteins, which contain 2 transmembrane (TM) segments and a glycosylated exoplasmic domain (Fig. 1) (25, 29, 37, 39–41). Mammalian CDC50A and CDC50B seem to be expressed in many tissues, whereas CDC50C is specifically expressed in spermatocytes and spermatids
- TMEM30A (Cell cycle control protein 50A) is a component of ATP11A-CDC50A P4-ATPase complex (complex).
  Evidence (PMID 30509129; Homo sapiens): P4-ATPases, a subfamily of the P-type ATPase super-family, are conserved in all eukaryotes (Table 1) (33, 34). P4-ATPases form heteromeric complexes with members of the CDC50 protein family. CDC50 proteins are reminiscent of the β-subunit of oligomeric P2C-ATPases such as Na+/K+ and H+/K+ pumps, another subfamily of the P-type ATPase superfamily (Fig. 1) (18, 35–38). Most human P4-ATPases form heterodimers with CDC50 proteins, which contain 2 transmembrane (TM) segments and a glycosylated exoplasmic domain (Fig. 1) (25, 29, 37, 39–41). Mammalian CDC50A and CDC50B seem to be expressed in many tissues, whereas CDC50C is specifically expressed in spermatocytes and spermatids